A KEGG ortholog group

[Functional classification]
- KEGG Orthology (KO) > Brite Hierarchies > Protein families: genetic information processing > Mitochondrial biogenesis
- Mitochondrial biogenesis > Mitochondrial quality control factors > Regulator of mitochondrial biogenesis > Other regulator of mitochondrial biogenesis

Name of this ortholog: mitoregulin
KEGG ortholog K29035
Symbol: MTLN

[Genes in model organisms]
- Homo sapiens (human): MTLN
- Mus musculus (house mouse): Mtln
- Danio rerio (zebrafish): lnc.lemp

[References]
- Stein CS et al. Mitoregulin: A lncRNA-Encoded Microprotein that Supports Mitochondrial Supercomplexes and Respiratory Efficiency. Cell Rep 23:3710-3720.e8 (2018) PMID:29949756
